A drug

Properties:
- Formula: C23H19Cl2NO3S
- Exact mass: 459.0463
- Mol weight: 460.37

Efficacy:
- Antipsoriatic, Leukotriene B4 receptor antagonist

Targets:
- LTB4R

Pathways of the targets:
- Neuroactive ligand-receptor interaction (hsa04080)

Class:
- Anti-allergic agent
- DG01541  Cysteinyl leukotriene receptor antagonist

This drug is Ticolubant (USAN/INN).
KEGG drug D06140

Classification:
- Drug groups > Anti-allergic agent > DG01541  Cysteinyl leukotriene receptor antagonist
- Target-based classification of drugs > G Protein-coupled receptors > Rhodopsin family > Leukotriene > LTB4R

Cross-references:
- CAS: 154413-61-3
- PubChem: 47207798
- LigandBox: D06140
